Organism: Homo sapiens

Receptors in cell-cell communication lists:
[this ligand] (Claudin-11): listed by CellChatDB v2, NicheNet v1, NicheNet v2; CLDN signalling; cell-cell contact; KEGG: hsa04514
B4DFI2: listed by OmniPath ligrecextra
ITGB1 (Integrin beta-1): listed by NicheNet v1; predicted

Ligand: CLDN11
Protein name: Claudin-11